TLR4 signaling mechanisms
Glial and Neuroimmune Mechanisms as Critical Modulators of Drug Use and Abuse. Michael J Lacagnina, et al. Neuropsychopharmacology. 2017 Jan;42(1):156-177. PMC5143481, F2

TLR4 signaling mechanisms. Many molecules including some drugs of abuse can activate TLR4. TLR4 is unique in that it produces MyD88-dependent and MyD88-independent pathway signaling. TLR4, Toll-like receptor 4.

Possible Homo sapiens genes, matched automatically to the figure's text: TLR4, CD14, TIRAP, MYD88, IL1B
